Candidate Homo sapiens genes, from OCR of the figure and alias matching: FAP, IL6R, IL33, PDGFD, VEGFC, VEGFA

Caption: CAFs has diverse sources and is differentiated from epithelial cells, mesenchyme stem cells, resident fibrohlast, HSCs, pericyte, adipocyte, vascular smooth muscle cells, and bone marrow fibrocytes. CAFs from hepatic stellate cells (HSCs) mediate the release of hepatocyte growth factor from inflammatory CAFs through direct interaction of the hsc-cafa-tumor pathway and promote the proliferation of ICC through tumor-expressed MET. VCAFs (vascular carcinoma-associated fibroblasts) secrete IL-6 (interleukin-6) to enhance the malignancy of ICC cells through the interaction of the IL-6/IL-6R axis with tumor cells, while exosomal miR-95p of ICC cells can induce IL-6 expression in vCAFs. High expression of miR-34c in tumor-derived exosomes can target and inhibit Wnt1, allowing it to activate the Wnt signaling pathway in CCA and slow the conversion of fibrocytes to CAFs. Nintedanib can treat refractory CCA by inhibiting the activation of CAFs.
Paper: Tumor Microenvironment and its Implications for Antitumor Immunity in Cholangiocarcinoma: Future Perspectives for Novel Therapies. Hengsong Cao, et al. Int J Biol Sci. 2022;18(14):5369-5390. PMC9461676, F3
Pathway figure: Tumor Microenvironment and its Implications for Antitumor Immunity in Cholangiocarcinoma: Future Perspectives for Novel Therapies
